TORR-CPLX (cpd29595) in ModelSEED biochemistry

Consumed in:
- MONOMER0-1641 + TORR-CPLX <=> CPLX0-2821 (rxn28651)
- PHOSPHO-TORS850 + TORR-CPLX <=> PHOSPHO-TORR + TORS-CPLX (rxn28772)